MNXR182494: RXNQT-4235.c

Reaction: H(+) + Eicosanal = nonadecane + carbon monoxide(1+)
Mass and charge balanced.
Compounds:
- H(+) (MNXM1; mnx:PROTON), H, charge 1, SMILES [H+]
- Eicosanal (MNXM51868; chebi:196292), C20H40O, charge 0, SMILES CCCCCCCCCCCCCCCCCCCC=O
- nonadecane (MNXM725071; chebi:32927), C19H40, charge 0, SMILES CCCCCCCCCCCCCCCCCCC
- carbon monoxide(1+) (MNXM726638; chebi:58072), CHO, charge 1, SMILES [H]C#[O+]

The same reaction in each source database:
- ModelSEED rxn37847 (RXNQT-4235.c): H+ + eicosanal = CO + n-nonadecane
